N-(2-chlorophenylpropyl)-1-(3-methoxyphenyl)ethylamine
Bos taurus, Comparative Toxicogenomics Database, MeSH C107873

N-(2-chlorophenylpropyl)-1-(3-methoxyphenyl)ethylamine results in decreased expression of mRNA:
- PTH (PMID 18096993)
